Reaction: 1-14:0-2-lysophosphatidylcholine + (7Z,10Z,13Z,16Z,19Z)-docosapentaenoyl-CoA = Phosphatidylcholine(14:0/22:5(7Z,10Z,13Z,16Z,19Z)) + CoA
Not balanced or not checked.
Compounds:
- 1-14:0-2-lysophosphatidylcholine (MNXM1091648; biggM:1agpc140)
- (7Z,10Z,13Z,16Z,19Z)-docosapentaenoyl-CoA (MNXM1092903; biggM:docos710131619coa)
- Phosphatidylcholine(14:0/22:5(7Z,10Z,13Z,16Z,19Z)) (MNXM1093715; biggM:pc140225n3)
- CoA (MNXM727276; chebi:57287), C21H32N7O16P3S, charge -4, SMILES CC(C)(COP(=O)([O-])OP(=O)([O-])OC[C@H]1O[C@@H](N2C=NC3=C2N=CN=C3N)[C@H](O)[C@@H]1OP(=O)([O-])[O-])[C@@H](O)C(=O)NCCC(=O)NCCS

The same reaction in each source database:
- BiGG: Coenzyme A + Phosphatidylcholine(14:0/22:5(7Z,10Z,13Z,16Z,19Z)) = 1-14:0-2-lysophosphatidylcholine + (7Z,10Z,13Z,16Z,19Z)-docosapentaenoyl-CoA

Names: 2-lysophosphatidylcholine O-acyl transferase (14:0/22:5(7Z,10Z,13Z,16Z,19Z))

Source identifiers: BiGG LPCAT_MYRS_DPA_sn2_c
MetaNetX MNXR159289
